Maleate (cpd00996) in ModelSEED biochemistry

formula C4H2O4, charge -2, mass 114.0; SMILES O=C([O-])/C=C\C(=O)[O-]; InChIKey VZCYOOQTPOCHFL-UPHRSURJSA-L

Synonyms: (2Z)-but-2-enedioate; Maleic acid; cis-Butenedioic acid; cis-butenedioic acid; male; maleic acid

KEGG C01384; MetaCyc MALEATE; ChEBI 30780; BiGG male

Formed in:
- D-Malate <=> H2O + Maleate (rxn01745, EC 4.2.1.31)
- H2O + Maleylpyruvate => Pyruvate + H+ + Maleate (rxn20920, EC 3.7.1.23)
Consumed in:
- Maleate <=> Fumarate (rxn00803, EC 5.2.1.1)
- NH3 + Maleate <=> H2O + Maleamate (rxn02523, EC 3.5.1.107)